mitochondrial tRNA modification (GO:0070900 ) (valine)
GO-CAM causal activity model. Organism: Schizosaccharomyces pombe, Schizosaccharomyces pombe 972h-.

Steps, upstream to downstream:
1. ATP:3'-cytidine-cytidine-tRNA adenylyltransferase activity, enabled by cca2 [biological aspect of ancestor, direct assay: GO_REF:0000033, PMID 30528393]
   occurs in: mitochondrial matrix [GO_REF:0000111]
   part of: mitochondrial tRNA 3'-end processing [GO_REF:0000033, PMID 30528393]
   is constitutively upstream of step 3 (pgp1 tRNA N(6)-L-threonylcarbamoyladenine synthase activity) [biological aspect of ancestor, direct assay: GO_REF:0000033, PMID 30528393]; step 7 (ips1 tRNA 5-taurinomethyluridine synthase activity) [biological aspect of ancestor, direct assay: GO_REF:0000033, PMID 30528393]
2. L-threonylcarbamoyladenylate synthase activity, enabled by sua5 [evidence: GO_REF:0000116]
   occurs in: mitochondrial matrix [GO_REF:0000111]
   part of: mitochondrial tRNA threonylcarbamoyladenosine modification [PMID 25038083]
   provides input for step 3 (pgp1 tRNA N(6)-L-threonylcarbamoyladenine synthase activity) [evidence: GO_REF:0000116]
3. tRNA N(6)-L-threonylcarbamoyladenine synthase activity, enabled by pgp1 [sequence orthology: GO_REF:0000024]
   occurs in: mitochondrial matrix [GO_REF:0000111]
   part of: mitochondrial tRNA threonylcarbamoyladenosine modification [GO_REF:0000033]
   is constitutively upstream of step 8 (vrs2 valine-tRNA ligase activity) [sequence orthology: GO_REF:0000024]
4. GTPase activity, enabled by mss1 [evidence: GO_REF:0000002]
   occurs in: mitochondrial matrix [GO_REF:0000111]
   part of: mitochondrial tRNA wobble uridine modification [GO_REF:0000024]
   directly positively regulates (+) step 7 (ips1 tRNA 5-taurinomethyluridine synthase activity)
5. cysteine desulfurase activity, enabled by nfs1 [biological aspect of ancestor, sequence orthology: GO_REF:0000024, GO_REF:0000033]
   occurs in: mitochondrial matrix [GO_REF:0000024]
   part of: mitochondrial tRNA wobble position uridine thiolation [GO_REF:0000111]
   provides input for step 6 (slm3 tRNA-uridine 2-sulfurtransferase activity) [biological aspect of ancestor, sequence orthology: GO_REF:0000024, GO_REF:0000033]
6. tRNA-uridine 2-sulfurtransferase activity, enabled by slm3 [sequence orthology: GO_REF:0000051]
   occurs in: mitochondrial matrix [GO_REF:0000111]
   part of: mitochondrial tRNA wobble position uridine thiolation [GO_REF:0000024]
   provides input for step 7 (ips1 tRNA 5-taurinomethyluridine synthase activity) [sequence orthology: GO_REF:0000051]
7. tRNA 5-taurinomethyluridine synthase activity, enabled by ips1 [sequence orthology: GO_REF:0000024]
   occurs in: mitochondrial matrix [GO_REF:0000036]
   part of: mitochondrial tRNA wobble uridine modification [GO_REF:0000033]
   is constitutively upstream of step 8 (vrs2 valine-tRNA ligase activity)
8. valine-tRNA ligase activity, enabled by vrs2 [biological aspect of ancestor, direct assay: GO_REF:0000033, PMID 20106903]
   input: L-valine zwitterion (located in mitochondrial matrix) [GO_REF:0000033, PMID 20106903]
   occurs in: mitochondrial matrix [GO_REF:0000111]
   part of: tRNA aminoacylation for protein translation [GO_REF:0000033]
   is constitutively upstream of step 9 (SPMITTRNAVAL.01 GUA codon-amino acid adaptor activity) [biological aspect of ancestor, direct assay: GO_REF:0000033, PMID 20106903]
   provides input for step 10 (tuf1 protein-macromolecule adaptor activity) [biological aspect of ancestor, direct assay: GO_REF:0000033, PMID 20106903]
9. GUA codon-amino acid adaptor activity, enabled by SPMITTRNAVAL.01 [match to sequence model: GO_REF:0000050]
10. protein-macromolecule adaptor activity, enabled by tuf1 [author statement supported by traceable reference: PMID  28132884]
   input: alpha-aminoacyl-tRNA; mitochondrial small ribosomal subunit
   occurs in: mitochondrial matrix [GO_REF:0000024]
   part of: mitochondrial translational elongation [GO_REF:0000033, PMID 15695360]

Gene products: SPMITTRNAVAL.01, cca2, ips1, mss1, nfs1, pgp1, slm3, sua5, tuf1, vrs2